MNXR170828: reaction in the MetaNetX namespace

Reaction: 4-hydroxybenzyl alcohol + 2 oxidized [azurin] = 2 reduced [azurin] + 4-hydroxybenzaldehyde
Not balanced or not checked.

The same reaction in each source database:
- Rhea 56980: 4-hydroxybenzyl alcohol + 2 oxidized [azurin] = 2 reduced [azurin] + 4-hydroxybenzaldehyde + 2 H(+)
